Pathway: glycerophospholipid metabolism
Organism: Brucella canis (strain ATCC 23365 / NCTC 10854 / RM-666)

Class: Membrane lipid metabolism

Member: Glycerol-3-phosphate dehydrogenase [NAD(P)+], gene gpsA (BCAN_A1932), UniProt A9M8M4, EC 1.1.1.94
  dihydroxyacetone phosphate + NADH + H(+) => sn-glycerol 3-phosphate + NAD(+) [RHEA:11092]
  dihydroxyacetone phosphate + NADPH + H(+) => sn-glycerol 3-phosphate + NADP(+) [RHEA:11096]
  Location: Cytoplasm
  Function: Catalyzes the reduction of the glycolytic intermediate dihydroxyacetone phosphate (DHAP) to sn-glycerol 3-phosphate (G3P), the key precursor for phospholipid synthesis.
  Evidence for the pathway: by sequence model
